Organism: Homo sapiens

Regulation collected from pathway and interaction resources:
- ATM (Serine-protein kinase ATM) acts on [this gene product] [SPIKE; PMID 17525332]
- FOXP3 (Forkhead box protein P3) regulates transcription of [this gene product] [HTRIdb; PMID 20554955]
- Binding partners, no direction known: STX11 [HPRD, SPIKE; PMID 16189514, 16713569]; TAF9 [HINT, HPRD, HuRI, IntAct, Lit-BM-17, SPIKE; PMID 33961781, 36414614, 9674425, 16713569, 25416956, 32296183, 11564863]; TAF9B [HINT, HuRI, IntAct; PMID 33961781, 34811519, 25416956, 32296183]

Intercellular roles and location: intracellular, transmembrane

Target: TAF6L
Identifier: Q9Y6J9
Protein name: TAF6-like RNA polymerase II p300/CBP-associated factor-associated factor 65 kDa subunit 6L